Equation: carbamoyl phosphate + L-ornithine = L-citrulline + phosphate + H(+)
Left side:
- carbamoyl phosphate [carbamoyl phosphate(2−)]: CHEBI:58228; formula CH2NO5P, charge -2; SMILES NC(=O)OP(=O)([O-])[O-]
- L-ornithine [L-ornithinium(1+)]: CHEBI:46911; formula C5H13N2O2, charge 1; SMILES [NH3+]CCC[C@H]([NH3+])C(=O)[O-]
Right side:
- L-citrulline [L-citrulline zwitterion]: CHEBI:57743; formula C6H13N3O3, charge 0; SMILES NC(=O)NCCC[C@H]([NH3+])C(=O)[O-]
- phosphate [hydrogenphosphate]: CHEBI:43474; formula HO4P, charge -2; SMILES O=P([O-])([O-])O
- H(+) [hydron]: CHEBI:15378; formula H, charge 1; SMILES [H+]
Reaction SMILES (left to right): NC(=O)OP(=O)([O-])[O-].[NH3+]CCC[C@H]([NH3+])C(=O)[O-]>>NC(=O)NCCC[C@H]([NH3+])C(=O)[O-].O=P([O-])([O-])O.[H+]
Status: approved, chemically balanced.

Enzymes curated in Swiss-Prot (406 proteins, 380 organisms):
- Gallus gallus (Chicken): OTC (Q9YHY9; physiological direction right-to-left; experimental; PMID:7332529)
- Homo sapiens (Human): OTC (P00480; physiological direction right-to-left; experimental; PMID:2556444, PMID:6372096, PMID:8112735)
- Moritella abyssi: argF (Q9K4Y9; experimental; PMID:12644485)
- Ovis aries (Sheep): OTC (P84010; physiological direction right-to-left; experimental; PMID:14527149)
- Rattus norvegicus (Rat): Otc (P00481; physiological direction right-to-left; experimental; PMID:2290837)
- Schizosaccharomyces pombe (strain 972 / ATCC 24843) (Fission yeast): arg3 (P31317; physiological direction left-to-right; experimental; PMID:1313366, PMID:18849471)
- Acidothermus cellulolyticus (strain ATCC 43068 / DSM 8971 / 11B): argF (A0LUC1; by sequence model)
- Acinetobacter baumannii (strain ATCC 17978 / DSM 105126 / CIP 53.77 / LMG 1025 / NCDC KC755 / 5377): argF (A3M663; by sequence model)
- Acinetobacter baumannii (strain AYE): arcB (B0V6G5; by sequence model)
- Acinetobacter baylyi (strain ATCC 33305 / BD413 / ADP1): argF (Q6FCH8; by sequence model)
- Actinobacillus pleuropneumoniae serotype 3 (strain JL03): arcB (B0BQQ2; by sequence model)
- Actinobacillus pleuropneumoniae serotype 5b (strain L20): argF (A3N1W5; by sequence model)
- Actinobacillus pleuropneumoniae serotype 7 (strain AP76): arcB (B3GY96; by sequence model)
- Aeromonas caviae (Aeromonas punctata): arcB (P11726)
- Aeromonas hydrophila subsp. hydrophila (strain ATCC 7966 / DSM 30187 / BCRC 13018 / CCUG 14551 / JCM 1027 / KCTC 2358 / NCIMB 9240 / NCTC 8049): argF (A0KQG4; by sequence model)
- Aeromonas salmonicida (strain A449): argF (A4SHP4; by sequence model)
- Aeropyrum pernix (strain ATCC 700893 / DSM 11879 / JCM 9820 / NBRC 100138 / K1): argF (Q9YAE7; by sequence model)
- Agrobacterium fabrum (strain C58 / ATCC 33970) (Agrobacterium tumefaciens (strain C58)): argF (Q8UI70; by sequence model)
- Akkermansia muciniphila (strain ATCC BAA-835 / DSM 22959 / JCM 33894 / BCRC 81048 / CCUG 64013 / CIP 107961 / Muc): arcB (B2UML6; by sequence model)
- Aliivibrio fischeri (strain ATCC 700601 / ES114) (Vibrio fischeri): argF (Q5E7U4; by sequence model)
- Alkaliphilus metalliredigens (strain QYMF): argF (A6TWW1; by sequence model)
- Anoxybacillus flavithermus (strain DSM 21510 / WK1): argF (B7GM02; by sequence model)
- Aquarana catesbeiana (American bullfrog) (Rana catesbeiana): (P31326)
- Aquifex aeolicus (strain VF5): argF (O67607; by sequence model)
- Arabidopsis thaliana (Mouse-ear cress): OTC (O50039)
- Archaeoglobus fulgidus (strain ATCC 49558 / DSM 4304 / JCM 9628 / NBRC 100126 / VC-16): argF (O29013)
- Aromatoleum aromaticum (strain DSM 19018 / LMG 30748 / EbN1) (Azoarcus sp. (strain EbN1)): argF (Q5P0Z8; by sequence model)
- Aspergillus nidulans (strain FGSC A4 / ATCC 38163 / CBS 112.46 / NRRL 194 / M139) (Emericella nidulans): argB (P11803)
- Aspergillus niger: argB (P11066)
- Aspergillus terreus: arg1 (P0C2P2)
- Aspergillus terreus (strain NIH 2624 / FGSC A1156): arg1 (P0C2P3)
- Avibacterium paragallinarum (Haemophilus gallinarum): arcB (Q9ZIX8)
- Azoarcus olearius: arcB (A1K7J9; by sequence model)
- Bacillus anthracis: argF (Q81M99; by sequence model)
- Bacillus anthracis (strain A0248): arcB (C3P7R4; by sequence model)
- Bacillus anthracis (strain CDC 684 / NRRL 3495): arcB (C3LJQ5; by sequence model)
- Bacillus cereus (strain 03BB102): arcB (C1ER02; by sequence model)
- Bacillus cereus (strain AH187): arcB (B7HNP5; by sequence model)
- Bacillus cereus (strain ATCC 10987 / NRS 248): argF (Q731G7; by sequence model); arcB (Q73E86; by sequence model)
- Bacillus cereus (strain ATCC 14579 / DSM 31 / CCUG 7414 / JCM 2152 / NBRC 15305 / NCIMB 9373 / NCTC 2599 / NRRL B-3711): argF (Q818W3); arcB (Q81II0)
- Bacillus cereus (strain Q1): arcB (B9IXC5; by sequence model)
- Bacillus cereus (strain ZK / E33L): argF (Q635F4; by sequence model)
- Bacillus licheniformis (strain ATCC 14580 / DSM 13 / JCM 2505 / CCUG 7422 / NBRC 12200 / NCIMB 9375 / NCTC 10341 / NRRL NRS-1264 / Gibson 46): arcB (O86132)
- Bacillus subtilis (strain 168): argF (P18186)
- Bacillus thuringiensis subsp. konkukian (strain 97-27): argF (Q6HE32; by sequence model); arcB (Q6HP28; by sequence model)
- Bifidobacterium longum (strain NCC 2705): argF (P59778; by sequence model)
- Bifidobacterium longum subsp. infantis (strain ATCC 15697 / DSM 20088 / JCM 1222 / NCTC 11817 / S12): arcB (B7GTP2; by sequence model)
- Blochmanniella floridana: Bfl032 (Q7VQT3; by sequence model)
- Bordetella avium (strain 197N): argF (Q2KZD0; by sequence model)
- Bordetella bronchiseptica (strain ATCC BAA-588 / NCTC 13252 / RB50) (Alcaligenes bronchisepticus): argF (Q7WKW6; by sequence model)
- Bordetella parapertussis (strain 12822 / ATCC BAA-587 / NCTC 13253): argF (Q7W7H7; by sequence model)
- Bordetella pertussis (strain Tohama I / ATCC BAA-589 / NCTC 13251): argF (Q7VTJ8; by sequence model)
- Borrelia garinii subsp. bavariensis (strain ATCC BAA-2496 / DSM 23469 / PBi) (Borreliella bavariensis): arcB (Q65ZT0; by sequence model)
- Borreliella afzelii (Borrelia afzelii): arcB (O51897)
- Borreliella afzelii (strain PKo) (Borrelia afzelii): arcB (Q0SM07; by sequence model)
- Borreliella burgdorferi (strain ATCC 35210 / DSM 4680 / CIP 102532 / B31) (Borrelia burgdorferi): arcB (O51782; by sequence model)
- Borreliella burgdorferi (strain ZS7) (Borrelia burgdorferi): arcB (B7J0T6; by sequence model)
- Bos taurus (Bovine): OTC (Q9N1U7; physiological direction right-to-left; by similarity)
- Bradyrhizobium diazoefficiens (strain JCM 10833 / BCRC 13528 / IAM 13628 / NBRC 14792 / USDA 110): argF (Q89VE8; by sequence model)
- Brucella abortus (strain 2308): arcB (Q2YPH2; by sequence model)
- Brucella abortus biovar 1 (strain 9-941): argF (Q57F56; by sequence model)
- Brucella melitensis biotype 1 (strain ATCC 23456 / CCUG 17765 / NCTC 10094 / 16M): argF (Q8YFA2; by sequence model)
- Brucella ovis (strain ATCC 25840 / 63/290 / NCTC 10512): argF (A5VNP2; by sequence model)
- Brucella suis biovar 1 (strain 1330): argF (Q8G2L7; by sequence model)
- Buchnera aphidicola subsp. Acyrthosiphon pisum (strain 5A): arcB (B8D9F3; by sequence model)
- Buchnera aphidicola subsp. Acyrthosiphon pisum (strain APS) (Acyrthosiphon pisum symbiotic bacterium): argI (P57449)
- Buchnera aphidicola subsp. Acyrthosiphon pisum (strain Tuc7): arcB (B8D7Q5; by sequence model)
- Buchnera aphidicola subsp. Baizongia pistaciae (strain Bp): argI (Q89AG1; by sequence model)
- Buchnera aphidicola subsp. Schizaphis graminum (strain Sg): argI (P59100)
- Burkholderia cenocepacia (strain ATCC BAA-245 / DSM 16553 / LMG 16656 / NCTC 13227 / J2315 / CF5610) (Burkholderia cepacia (strain J2315)): arcB (B4E9G6; by sequence model)
- Burkholderia cenocepacia (strain HI2424): argF (A0K9X6; by sequence model)
- Burkholderia lata (strain ATCC 17760 / DSM 23089 / LMG 22485 / NCIMB 9086 / R18194 / 383): argF (Q39DI7; by sequence model)
- Burkholderia mallei (strain ATCC 23344): arcB (Q62KD8; by sequence model); argF (Q62M76; by sequence model)
- Burkholderia orbicola (strain AU 1054): argF (Q1BU60; by sequence model)
- Burkholderia pseudomallei (strain K96243): arcB (Q63U72; by sequence model); argF (Q63WM2; by sequence model)
- Caldanaerobacter subterraneus subsp. tengcongensis (strain DSM 15242 / JCM 11007 / NBRC 100824 / MB4) (Thermoanaerobacter tengcongensis): argF (Q8RCA4; by sequence model)
- Caldicellulosiruptor saccharolyticus (strain ATCC 43494 / DSM 8903 / Tp8T 6331): argF (A4XLM2; by sequence model)
- Campylobacter concisus (strain 13826): arcB (A7ZCL8; by sequence model)
- Campylobacter curvus (strain 525.92): arcB (A7GZL8; by sequence model)
- Campylobacter fetus subsp. fetus (strain 82-40): argF (A0RR73; by sequence model)
- Campylobacter hominis (strain ATCC BAA-381 / DSM 21671 / CCUG 45161 / LMG 19568 / NCTC 13146 / CH001A): argF (A7I3W8; by sequence model)
- Campylobacter jejuni (strain RM1221): argF (Q5HUG8; by sequence model)
- Campylobacter jejuni subsp. doylei (strain ATCC BAA-1458 / RM4099 / 269.97): arcB (A7H345; by sequence model)
- Campylobacter jejuni subsp. jejuni serotype O:2 (strain ATCC 700819 / NCTC 11168): argF (Q9PNU6; by sequence model)
- Campylobacter jejuni subsp. jejuni serotype O:23/36 (strain 81-176): argF (A1VZY2; by sequence model)
- Campylobacter jejuni subsp. jejuni serotype O:6 (strain 81116 / NCTC 11828): arcB (A8FM43; by sequence model)
- Carboxydothermus hydrogenoformans (strain ATCC BAA-161 / DSM 6008 / Z-2901): argF (Q3A9W4; by sequence model)
- Caulobacter vibrioides (strain ATCC 19089 / CIP 103742 / CB 15) (Caulobacter crescentus): argF (Q9A653; by sequence model)
- Cenarchaeum symbiosum (strain A): argF (A0RUE9; by sequence model)
- Cereibacter sphaeroides (strain ATCC 17023 / DSM 158 / JCM 6121 / CCUG 31486 / LMG 2827 / NBRC 12203 / NCIMB 8253 / ATH 2.4.1.) (Rhodobacter sphaeroides): argF (Q3J4X5; by sequence model)
- Cereibacter sphaeroides (strain ATCC 17029 / ATH 2.4.9) (Rhodobacter sphaeroides): argF (A3PHL6; by sequence model)
- Cereibacter sphaeroides (strain KD131 / KCTC 12085) (Rhodobacter sphaeroides): arcB (B9KMW0; by sequence model)
- Chlorobaculum tepidum (strain ATCC 49652 / DSM 12025 / NBRC 103806 / TLS) (Chlorobium tepidum): argF (Q8KDE2; by sequence model)
- Chromobacterium violaceum (strain ATCC 12472 / DSM 30191 / JCM 1249 / CCUG 213 / NBRC 12614 / NCIMB 9131 / NCTC 9757 / MK): arcB (Q7NRK0; by sequence model); argF (Q7NWJ6; by sequence model)
- Chromohalobacter israelensis (strain ATCC BAA-138 / DSM 3043 / CIP 106854 / NCIMB 13768 / 1H11) (Chromohalobacter salexigens): argF (Q1QVM7; by sequence model)
- Clavibacter michiganensis subsp. michiganensis (strain NCPPB 382): argF (A5CSJ2; by sequence model)
- Clavibacter sepedonicus (Clavibacter michiganensis subsp. sepedonicus): argF (B0RHD4; by sequence model)
- Clostridium acetobutylicum (strain ATCC 824 / DSM 792 / JCM 1419 / IAM 19013 / LMG 5710 / NBRC 13948 / NRRL B-527 / VKM B-1787 / 2291 / W): argF (Q97M82; by sequence model)
- Clostridium botulinum (strain 657 / Type Ba4): arcB (C3L179; by sequence model)
- Clostridium botulinum (strain ATCC 19397 / Type A): arcB (A7FWM4; by sequence model)
- Clostridium botulinum (strain Hall / ATCC 3502 / NCTC 13319 / Type A): arcB (A5I524; by sequence model)
- Clostridium botulinum (strain Kyoto / Type A2): arcB (C1FTE9; by sequence model)
- Clostridium botulinum (strain Langeland / NCTC 10281 / Type F): arcB (A7GGI0; by sequence model)
- Clostridium botulinum (strain Loch Maree / Type A3): arcB (B1KXQ3; by sequence model)
- Clostridium botulinum (strain Okra / Type B1): arcB (B1IJJ6; by sequence model)
- Clostridium perfringens (strain 13 / Type A): arcB (P0C2E4)
- Clostridium perfringens (strain ATCC 13124 / DSM 756 / JCM 1290 / NCIMB 6125 / NCTC 8237 / Type A): arcB (Q0TUR4)
- Clostridium perfringens (strain SM101 / Type A): arcB (Q0SWK5; by sequence model)
- Coccidioides immitis (strain RS) (Valley fever fungus): CIMG_04084 (P0CL21)
- Corynebacterium diphtheriae (strain ATCC 700971 / NCTC 13129 / Biotype gravis): argF (Q6NHG6; by sequence model)
- Corynebacterium efficiens (strain DSM 44549 / YS-314 / AJ 12310 / JCM 11189 / NBRC 100395): argF (Q8FTN1; by sequence model)
- Corynebacterium glutamicum (strain ATCC 13032 / DSM 20300 / JCM 1318 / BCRC 11384 / CCUG 27702 / LMG 3730 / NBRC 12168 / NCIMB 10025 / NRRL B-2784 / 534): argF (Q59283)
- Cupriavidus metallidurans (strain ATCC 43123 / DSM 2839 / NBRC 102507 / CH34) (Ralstonia metallidurans): argF (Q1LJA1; by sequence model)
- Cupriavidus pinatubonensis (strain JMP 134 / LMG 1197) (Cupriavidus necator (strain JMP 134)): argF (Q46XK9; by sequence model)
- Cupriavidus taiwanensis (strain DSM 17343 / BCRC 17206 / CCUG 44338 / CIP 107171 / LMG 19424 / R1) (Ralstonia taiwanensis (strain LMG 19424)): arcB (B3R6D6; by sequence model)
- Cutibacterium acnes (strain DSM 16379 / KPA171202) (Propionibacterium acnes): argF (Q6AA77; by sequence model)
- Dechloromonas aromatica (strain RCB): argF (Q47BL9; by sequence model)
- Deinococcus radiodurans (strain ATCC 13939 / DSM 20539 / JCM 16871 / CCUG 27074 / LMG 4051 / NBRC 15346 / NCIMB 9279 / VKM B-1422 / R1): argF (Q9RY70; by sequence model)
- Desulfotalea psychrophila (strain LSv54 / DSM 12343): argF (Q6AR58; by sequence model)
- Ectopseudomonas mendocina (Pseudomonas mendocina): arcB (Q936V7)
- Enterococcus faecalis (strain ATCC 700802 / V583): arcB (Q839Q5)
- Erwinia tasmaniensis (strain DSM 17950 / CFBP 7177 / CIP 109463 / NCPPB 4357 / Et1/99): argI (B2VL36; by sequence model)
- Escherichia coli (strain 55989 / EAEC): argI (B7LCW4; by sequence model)
- Escherichia coli (strain ATCC 8739 / DSM 1576 / NBRC 3972 / NCIMB 8545 / WDCM 00012 / Crooks): argI (B1ISV4; by sequence model)
- Escherichia coli (strain K12): argI (P04391; curator inference; PMID:3072022); argF (P06960; by sequence model)
- Escherichia coli O139:H28 (strain E24377A / ETEC): argI (A7ZVD3; by sequence model)
- Escherichia coli O157:H7: argI (Q8XCB8; by sequence model)
- Escherichia coli O17:K52:H18 (strain UMN026 / ExPEC): argI (B7NGI6; by sequence model)
- Escherichia coli O45:K1 (strain S88 / ExPEC): argI (B7MLQ9; by sequence model)
- Escherichia coli O6:H1 (strain CFT073 / ATCC 700928 / UPEC): argI (Q8FAD6); arcB (Q8FAE1)
- Escherichia coli O6:K15:H31 (strain 536 / UPEC): argI (Q0T9E0; by sequence model)
- Escherichia coli O8 (strain IAI1): argI (B7M9L3; by sequence model)
- Escherichia coli O9:H4 (strain HS): argI (A8A810; by sequence model)
- Geobacillus stearothermophilus (Bacillus stearothermophilus): argF (Q9ZB62)
- Geobacter metallireducens (strain ATCC 53774 / DSM 7210 / GS-15): argF (Q39Z73; by sequence model)
- Geobacter sulfurreducens (strain ATCC 51573 / DSM 12127 / PCA): argF (Q74GU2; by sequence model)
- Gloeobacter violaceus (strain ATCC 29082 / PCC 7421): argF (Q7NGR7; by sequence model)
- Haemophilus ducreyi (strain 35000HP / ATCC 700724): argF (Q7VP68; by sequence model)
- Haemophilus influenzae (strain ATCC 51907 / DSM 11121 / KW20 / Rd): arcB (P44770)
- Haemophilus influenzae (strain PittGG): arcB (A5UHA3; by sequence model)
- Halalkalibacterium halodurans (strain ATCC BAA-125 / DSM 18197 / FERM 7344 / JCM 9153 / C-125) (Bacillus halodurans): argF (Q9K8V8; by sequence model)
- Halobacterium salinarum (strain ATCC 700922 / JCM 11081 / NRC-1) (Halobacterium halobium): arcB (Q48296)
- Haloquadratum walsbyi (strain DSM 16790 / HBSQ001): arcB (Q18E28; by sequence model)
- Halorhodospira halophila (strain DSM 244 / SL1) (Ectothiorhodospira halophila (strain DSM 244 / SL1)): argF (A1WUZ6; by sequence model)
- Helicobacter hepaticus (strain ATCC 51449 / 3B1): argF (Q7VHJ0; by sequence model)
- Herminiimonas arsenicoxydans: argF (A4G3H2; by sequence model)
- Hydrogenovibrio crunogenus (strain DSM 25203 / XCL-2) (Thiomicrospira crunogena): argF (Q31I95; by sequence model)
- Hyperthermus butylicus (strain DSM 5456 / JCM 9403 / PLM1-5): argF (A2BM26; by sequence model)
- Hyphomonas neptunium (strain ATCC 15444): argF (Q0C4M2; by sequence model)
- Ignicoccus hospitalis (strain KIN4/I / DSM 18386 / JCM 14125): arcB (A8ACB1; by sequence model)
- Lactiplantibacillus plantarum (strain ATCC BAA-793 / NCIMB 8826 / WCFS1) (Lactobacillus plantarum): argF (O08322)
- Lactococcus lactis subsp. cremoris (Streptococcus cremoris): arcB (P0C2U1)
- Lactococcus lactis subsp. cremoris (strain MG1363): arcB (Q9K575)
- Lactococcus lactis subsp. lactis (strain IL1403) (Streptococcus lactis): arcB (P0C2U0); argF (Q9CHD1)
- Latilactobacillus sakei (Lactobacillus sakei): arcB (O53089)
- Leifsonia xyli subsp. xyli (strain CTCB07): argF (Q6AGC9; by sequence model)
- Lentilactobacillus hilgardii (Lactobacillus hilgardii): arcB (Q8G998; by sequence model)
- Leptospira interrogans serogroup Icterohaemorrhagiae serovar Lai (strain 56601): argF (Q8F2D1)
- Leptospira interrogans serogroup Icterohaemorrhagiae serovar copenhageni (strain Fiocruz L1-130): argF (Q72T26)
- Levilactobacillus brevis (strain ATCC 367 / BCRC 12310 / CIP 105137 / JCM 1170 / LMG 11437 / NCIMB 947 / NCTC 947) (Lactobacillus brevis): arcB (Q03NY9; by sequence model)
- Limosilactobacillus reuteri (strain DSM 20016) (Lactobacillus reuteri): arcB (A5VIM0; by sequence model)
- Limosilactobacillus reuteri subsp. reuteri (strain JCM 1112) (Lactobacillus reuteri): arcB (B2G653; by sequence model)
- Listeria innocua serovar 6a (strain ATCC BAA-680 / CLIP 11262): argF (Q92BC1; by sequence model)
- Listeria monocytogenes serotype 4a (strain HCC23): arcB (B8DHF4; by sequence model)
- Listeria monocytogenes serotype 4b (strain F2365): argF (Q71Z80; by sequence model)
- Listeria monocytogenes serovar 1/2a (strain ATCC BAA-679 / EGD-e): argF (Q8Y6U5)
- Malacoplasma penetrans (strain HF-2) (Mycoplasma penetrans): arcB (Q8EVF5; by sequence model)
- Mannheimia succiniciproducens (strain KCTC 0769BP / MBEL55E): argF (Q65TN0; by sequence model)
- Marinobacter nauticus (strain ATCC 700491 / DSM 11845 / VT8) (Marinobacter aquaeolei): argF (A1U324; by sequence model)
- Mesorhizobium japonicum (strain LMG 29417 / CECT 9101 / MAFF 303099) (Mesorhizobium loti (strain MAFF 303099)): argF (Q98BB6; by sequence model)
- Methanobrevibacter smithii (strain ATCC 35061 / DSM 861 / OCM 144 / PS): argF (A5UMK3; by sequence model)
- Methanocaldococcus jannaschii (strain ATCC 43067 / DSM 2661 / JAL-1 / JCM 10045 / NBRC 100440) (Methanococcus jannaschii): argF (Q58291)
- Methanococcus aeolicus (strain ATCC BAA-1280 / DSM 17508 / OCM 812 / Nankai-3): argF (A6UTW9; by sequence model)
- Methanococcus maripaludis (strain C5 / ATCC BAA-1333): argF (A4FYS5; by sequence model)
- Methanococcus maripaludis (strain C7 / ATCC BAA-1331): argF (A6VJK4; by sequence model)
- Methanococcus maripaludis (strain DSM 14266 / JCM 13030 / NBRC 101832 / S2 / LL): argF (Q6LZS1; by sequence model)
- Methanococcus vannielii (strain ATCC 35089 / DSM 1224 / JCM 13029 / OCM 148 / SB): argF (A6UNM1; by sequence model)
- Methanocorpusculum labreanum (strain ATCC 43576 / DSM 4855 / Z): argF (A2SQ85; by sequence model)
- Methanoculleus marisnigri (strain ATCC 35101 / DSM 1498 / JR1): argF (A3CU82; by sequence model)
- Methanopyrus kandleri (strain AV19 / DSM 6324 / JCM 9639 / NBRC 100938): argF (Q8TWG4; by sequence model)
- Methanosarcina acetivorans (strain ATCC 35395 / DSM 2834 / JCM 12185 / C2A): argF (Q8TKT5; by sequence model)
- Methanosarcina barkeri (strain Fusaro / DSM 804): argF (Q465R0; by sequence model)
- Methanosarcina mazei (strain ATCC BAA-159 / DSM 3647 / Goe1 / Go1 / JCM 11833 / OCM 88) (Methanosarcina frisia): argF (Q8Q0J1; by sequence model)
- Methanosphaera stadtmanae (strain ATCC 43021 / DSM 3091 / JCM 11832 / MCB-3): argF (Q2NI83; by sequence model)
- Methanospirillum hungatei JF-1 (strain ATCC 27890 / DSM 864 / NBRC 100397 / JF-1): argF (Q2FPP7; by sequence model)
- Methanothermobacter thermautotrophicus (strain ATCC 29096 / DSM 1053 / JCM 10044 / NBRC 100330 / Delta H) (Methanobacterium thermoautotrophicum): argF (O27495)
- Methylobacillus flagellatus (strain ATCC 51484 / DSM 6875 / VKM B-1610 / KT): argF (Q1H0L0; by sequence model)
- Methylococcus capsulatus (strain ATCC 33009 / NCIMB 11132 / Bath): argF (Q606D8; by sequence model)
- Moritella profunda: argF (Q9K4Z4)
- Mus musculus (Mouse): Otc (P11725; physiological direction right-to-left; by similarity)
- Mycobacterium avium (strain 104): argF (A0QHB0; by sequence model)
- Mycobacterium bovis (strain ATCC BAA-935 / AF2122/97): argF (P0A5M9)
- Mycobacterium bovis (strain BCG / Pasteur 1173P2): argF (A1KJ73; by sequence model)
- Mycobacterium leprae (strain TN): argF (Q9CC11; by sequence model)
- Mycobacterium tuberculosis (strain ATCC 25177 / H37Ra): argF (A5U313; by sequence model)
- Mycobacterium tuberculosis (strain ATCC 25618 / H37Rv): argF (P9WIT9; curator inference; PMID:18062991)
- Mycobacterium tuberculosis (strain CDC 1551 / Oshkosh): argF (P9WIT8)
- Mycobacterium ulcerans (strain Agy99): argF (A0PP77; by sequence model)
- Mycolicibacterium gilvum (strain PYR-GCK) (Mycobacterium gilvum (strain PYR-GCK)): argF (A4T9W6; by sequence model)
- Mycolicibacterium paratuberculosis (strain ATCC BAA-968 / K-10) (Mycobacterium paratuberculosis): argF (Q740I5; by sequence model)
- Mycolicibacterium smegmatis (strain ATCC 700084 / mc(2)155) (Mycobacterium smegmatis): argF (A0QYS8; curator inference; PMID:3566963)
- Mycoplasma capricolum subsp. capripneumoniae: arcB (P59779)
- Mycoplasmoides pneumoniae (strain ATCC 29342 / M129 / Subtype 1) (Mycoplasma pneumoniae): arcB (P75473; by sequence model)
- Neisseria animalis: argF (O86376)
- Neisseria cinerea: argF (Q01322)
- Neisseria elongata: argF (Q9R3D1)
- Neisseria flava: argF (O86385)
- Neisseria flavescens: argF (Q01323)
- Neisseria gonorrhoeae: argF (P21302)
- Neisseria gonorrhoeae (strain ATCC 700825 / FA 1090): argF (Q5F7E6; by sequence model)
- Neisseria lactamica: argF (Q01324)
- Neisseria meningitidis: argF (Q01325)
- Neisseria meningitidis serogroup A / serotype 4A (strain DSM 15465 / Z2491): argF (Q9JTI4)
- Neisseria meningitidis serogroup B (strain ATCC BAA-335 / MC58): argF (P0DH57)
- Neisseria meningitidis serogroup B / serotype 15 (strain H44/76): argF (E6N013)
- Neisseria meningitidis serogroup C / serotype 2a (strain ATCC 700532 / DSM 15464 / FAM18): argF (A1KUZ7; by sequence model)
- Neisseria mucosa: argF (Q01326)
- Neisseria perflava: argF (O86404)
- Neisseria pharyngis: argF (O86408)
- Neisseria polysaccharea: argF (Q01327)
- Neisseria sicca: argF (O86412)
- Neisseria subflava: argF (O86415)
- Nitratidesulfovibrio vulgaris (strain ATCC 29579 / DSM 644 / CCUG 34227 / NCIMB 8303 / VKM B-1760 / Hildenborough) (Desulfovibrio vulgaris): argF (Q72D35; by sequence model)
- Nitratidesulfovibrio vulgaris (strain DP4) (Desulfovibrio vulgaris): argF (A1VEP9; by sequence model)
- Nitratiruptor sp. (strain SB155-2): argF (A6Q1W6; by sequence model)
- Nitrobacter hamburgensis (strain DSM 10229 / NCIMB 13809 / X14): argF (Q1QQG6; by sequence model)
- Nitrobacter winogradskyi (strain ATCC 25391 / DSM 10237 / CIP 104748 / NCIMB 11846 / Nb-255): argF (Q3SVB0; by sequence model)
- Nitrosococcus oceani (strain ATCC 19707 / BCRC 17464 / JCM 30415 / NCIMB 11848 / C-107): argF (Q3J8G0; by sequence model)
- Nitrosomonas europaea (strain ATCC 19718 / CIP 103999 / KCTC 2705 / NBRC 14298): argF (Q82UP4; by sequence model)
- Nitrosomonas eutropha (strain DSM 101675 / C91 / Nm57): argF (Q0AEE3; by sequence model)
- Nostoc punctiforme (strain ATCC 29133 / PCC 73102): argF (O87319)
- Nostoc sp. (strain PCC 7120 / SAG 25.82 / UTEX 2576): argF (Q8YMM6; by sequence model)
- Novosphingobium aromaticivorans (strain ATCC 700278 / DSM 12444 / CCUG 56034 / CIP 105152 / NBRC 16084 / F199): argF (Q2G3J8; by sequence model)
- Oceanobacillus iheyensis (strain DSM 14371 / CIP 107618 / JCM 11309 / KCTC 3954 / HTE831): argF (Q8ET05; by sequence model)
- Oenococcus oeni (Leuconostoc oenos): arcB (Q8VW55)
- Oleidesulfovibrio alaskensis (strain ATCC BAA-1058 / DSM 17464 / G20) (Desulfovibrio alaskensis): argF (Q30YB7; by sequence model)
- Pachysolen tannophilus (Yeast): OTC (P14995)
- Paracidovorax citrulli (strain AAC00-1) (Acidovorax citrulli): argF (A1TLB7; by sequence model)
- Paracoccus denitrificans (strain Pd 1222): argF (A1B3N7; by sequence model)
- Parafrankia sp. (strain EAN1pec): argF (A8LE44; by sequence model)
- Parasynechococcus marenigrum (strain WH8102): argF (Q7U5V5; by sequence model)
- Pasteurella multocida (strain Pm70): argF (P57876)
- Pectobacterium atrosepticum (strain SCRI 1043 / ATCC BAA-672) (Erwinia carotovora subsp. atroseptica): argI (Q6DA71; by sequence model)
- Pediococcus pentosaceus (strain ATCC 25745 / CCUG 21536 / LMG 10740 / 183-1w): arcB (Q03DS0; by sequence model)
- Pelobacter propionicus (strain DSM 2379 / NBRC 103807 / OttBd1): argF (A1ATU5; by sequence model)
- Photobacterium profundum (strain SS9): argF (Q6LG09; by sequence model); arcB (Q6LUW9; by sequence model)
- Photorhabdus laumondii subsp. laumondii (strain DSM 15139 / CIP 105565 / TT01) (Photorhabdus luminescens subsp. laumondii): argI (Q7MZ18; by sequence model)
- Picrophilus torridus (strain ATCC 700027 / DSM 9790 / JCM 10055 / NBRC 100828 / KAW 2/3): argF (Q6L135; by sequence model)
- Pisum sativum (Garden pea) (Lathyrus oleraceus): ARGF (Q43814)
- Prochlorococcus marinus (strain MIT 9312): argF (Q319M8; by sequence model)
- Prochlorococcus marinus (strain MIT 9313): argF (Q7V8G9; by sequence model)
- Prochlorococcus marinus (strain SARG / CCMP1375 / SS120): argF (Q7VAW6; by sequence model)
- Prochlorococcus marinus subsp. pastoris (strain CCMP1986 / NIES-2087 / MED4): argF (Q7V0J3; by sequence model)
- Pseudomonas aeruginosa (strain ATCC 15692 / DSM 22644 / CIP 104116 / JCM 14847 / LMG 12228 / 1C / PRS 101 / PAO1): arcB (P08308; by sequence model); argF (P11724; by sequence model)
- Pseudomonas putida (Arthrobacter siderocapsulatus): arcB (P11727)
- Pseudomonas putida (strain ATCC 47054 / DSM 6125 / CFBP 8728 / NCIMB 11950 / KT2440): argF (Q88NX4); arcB (Q88P53)
- Pseudomonas savastanoi pv. phaseolicola (Pseudomonas syringae pv. phaseolicola): argK (P68747; curator inference; PMID:3592910); argF (Q02047; curator inference; PMID:3592910)
- Pseudomonas syringae pv. actinidiae: argK (P68746)
- Pseudomonas syringae pv. tomato (strain ATCC BAA-871 / DC3000): argF (Q87XL4; by sequence model)
- Pseudothermotoga lettingae (strain ATCC BAA-301 / DSM 14385 / NBRC 107922 / TMO) (Thermotoga lettingae): argF (A8F7Z9; by sequence model)
- Psychrobacter arcticus (strain DSM 17307 / VKM B-2377 / 273-4): argF (Q4FT48; by sequence model)
- Psychrobacter cryohalolentis (strain ATCC BAA-1226 / DSM 17306 / VKM B-2378 / K5): argF (Q1QAR3; by sequence model)
- Psychrobacter sp. (strain PRwf-1): argF (A5WDJ2; by sequence model)
- Pyrobaculum aerophilum (strain ATCC 51768 / DSM 7523 / JCM 9630 / CIP 104966 / NBRC 100827 / IM2): argF (Q8ZW40; by sequence model)
- Pyrobaculum calidifontis (strain DSM 21063 / JCM 11548 / VA1): argF (A3MWJ5; by sequence model)
- Pyrobaculum islandicum (strain DSM 4184 / JCM 9189 / GEO3): argF (A1RVH4; by sequence model)
- Pyrococcus abyssi (strain GE5 / Orsay): argF (O93656; by sequence model)
- Pyrococcus furiosus (strain ATCC 43587 / DSM 3638 / JCM 8422 / Vc1): argF (Q51742; by sequence model)
- Pyrococcus horikoshii (strain ATCC 700860 / DSM 12428 / JCM 9974 / NBRC 100139 / OT-3): argF (O58457; by sequence model)
- Ralstonia nicotianae (strain ATCC BAA-1114 / GMI1000) (Ralstonia solanacearum): argF (Q8XWC0; by sequence model)
- Ralstonia pickettii (strain 12J): arcB (B2UBA4; by sequence model)
- Renibacterium salmoninarum (strain ATCC 33209 / DSM 20767 / JCM 11484 / NBRC 15589 / NCIMB 2235): argF (A9WQ88; by sequence model)
- Rhizobium etli: arcB (O31018)
- Rhizobium johnstonii (strain DSM 114642 / LMG 32736 / 3841) (Rhizobium leguminosarum bv. viciae): argF (Q1MLV9; by sequence model)
- Rhizobium meliloti (strain 1021) (Ensifer meliloti) (Sinorhizobium meliloti): argF (Q92S99); arcB (Q92ZT1)
- Rhizorhabdus wittichii (strain DSM 6014 / CCUG 31198 / JCM 15750 / NBRC 105917 / EY 4224 / RW1) (Sphingomonas wittichii): argF (A5V656; by sequence model)
- Rhodococcus jostii (strain RHA1): argF (Q0SI56; by sequence model)
- Rhodococcus opacus (strain B4): arcB (C1ASZ8; by sequence model)
- Rhodopirellula baltica (strain DSM 10527 / NCIMB 13988 / SH1): argF (Q7UQZ6; by sequence model)
- Rhodopseudomonas palustris (strain ATCC BAA-98 / CGA009): argF (Q6N0J0; by sequence model)
- Rhodopseudomonas palustris (strain BisA53): argF (Q07GY2; by sequence model)
- Roseobacter denitrificans (strain ATCC 33942 / OCh 114) (Erythrobacter sp. (strain OCh 114)) (Roseobacter denitrificans): argF (Q169P2; by sequence model)
- Ruegeria pomeroyi (strain ATCC 700808 / DSM 15171 / DSS-3) (Silicibacter pomeroyi): argF (Q5LUT9; by sequence model)
- Ruegeria sp. (strain TM1040) (Silicibacter sp.): argF (Q1GIW7; by sequence model)
- Ruthia magnifica subsp. Calyptogena magnifica: argF (A1AWA3; by sequence model)
- Saccharolobus solfataricus (strain ATCC 35092 / DSM 1617 / JCM 11322 / P2) (Sulfolobus solfataricus): argF (Q97ZM1)
- Saccharomyces cerevisiae (strain ATCC 204508 / S288c) (Baker's yeast): ARG3 (P05150)
- Salmonella typhi: argI (Q8Z123); arcB (Q8Z127)
- Salmonella typhimurium (strain LT2 / SGSC1412 / ATCC 700720): argI (Q08016); arcB (Q8ZK35)
- Shewanella oneidensis (strain ATCC 700550 / JCM 31522 / CIP 106686 / LMG 19005 / NCIMB 14063 / MR-1): argF (Q8EK29; by sequence model)
- Shigella boydii serotype 4 (strain Sb227): argI (Q31TJ4; by sequence model)
- Shigella dysenteriae serotype 1 (strain Sd197): argI (Q328S8; by sequence model)
- Shigella flexneri: argI (Q83IM2)
- Shigella flexneri serotype 5b (strain 8401): argI (Q0SXJ4; by sequence model)
- Shigella sonnei (strain Ss046): argI (Q3YU98; by sequence model)
- Sorangium cellulosum (strain So ce56) (Polyangium cellulosum (strain So ce56)): argF (A9ERU2; by sequence model)
- Staphylococcus aureus: argF (P0C6P3)
- Staphylococcus aureus (strain COL): arcB (Q5HCR3); argF (Q5HGR3)
- Staphylococcus aureus (strain MRSA252): arcB (Q6GDG8; by sequence model); argF (Q6GHR7; by sequence model)
- Staphylococcus aureus (strain MSSA476): arcB (Q6G640; by sequence model); argF (Q6GA45; by sequence model)
- Staphylococcus aureus (strain MW2): arcB (Q8NUK8); argF (Q8NX44)
- Staphylococcus aureus (strain Mu50 / ATCC 700699): argF (P0A099); arcB (P65601)
- Staphylococcus aureus (strain N315): arcB (P65602); argF (P99073)
- Staphylococcus aureus (strain Newman): argF (A6QG68)
- Staphylococcus epidermidis: argF (P0C0N0)
- Staphylococcus epidermidis (strain ATCC 12228 / FDA PCI 1200): argF (P0C0N1); arcB2 (Q8CMW2); arcB1 (Q8CU41)
- Staphylococcus haemolyticus (strain JCSC1435): argF (Q4L9V8; by sequence model)
- Staphylothermus marinus (strain ATCC 43588 / DSM 3639 / JCM 9404 / F1): arcB (A3DL27; by sequence model)
- Streptococcus agalactiae: arcB (Q8RP83)
- Streptococcus agalactiae serotype III (strain NEM316): arcB1 (P65603); arcB2 (P65605)
- Streptococcus agalactiae serotype V (strain ATCC BAA-611 / 2603 V/R): arcB1 (P65604); arcB2 (P65606)
- Streptococcus equi subsp. equi (strain 4047): arcB (C0MBK6; by sequence model)
- Streptococcus equi subsp. zooepidemicus (strain H70): arcB (C0MD77; by sequence model)
- Streptococcus equi subsp. zooepidemicus (strain MGCS10565): arcB (B4U1S2; by sequence model)
- Streptococcus gordonii (strain Challis / ATCC 35105 / BCRC 15272 / CH1 / DL1 / V288): arcB (Q8GND4; by sequence model)
- Streptococcus mutans serotype c (strain ATCC 700610 / UA159): argF (Q8DVC9)
- Streptococcus pneumoniae (strain 70585): arcB (C1CAZ4; by sequence model)
- Streptococcus pneumoniae (strain ATCC 700669 / Spain 23F-1): arcB (B8ZPY8; by sequence model)
- Streptococcus pneumoniae (strain ATCC BAA-255 / R6): arcB (P65608; by sequence model)
- Streptococcus pneumoniae (strain CGSP14): arcB (B2INH0; by sequence model)
- Streptococcus pneumoniae (strain Hungary19A-6): arcB (B1I9W1; by sequence model)
- Streptococcus pneumoniae (strain JJA): arcB (C1CHE7; by sequence model)
- Streptococcus pneumoniae (strain Taiwan19F-14): arcB (C1CU67; by sequence model)
- Streptococcus pneumoniae serotype 19F (strain G54): arcB (B5E3F8; by sequence model)
- Streptococcus pneumoniae serotype 2 (strain D39 / NCTC 7466): arcB (Q04I25; by sequence model)
- Streptococcus pneumoniae serotype 4 (strain ATCC BAA-334 / TIGR4): arcB (P65607; by sequence model)
- Streptococcus pyogenes: arcB (P0C0C9)
- Streptococcus pyogenes serotype M1: arcB (P0C0D0)
- Streptococcus pyogenes serotype M12 (strain MGAS2096): arcB (Q1JAR4; by sequence model)
- Streptococcus pyogenes serotype M12 (strain MGAS9429): arcB (Q1JKW5; by sequence model)
- Streptococcus pyogenes serotype M18 (strain MGAS8232): arcB (P65610)
- Streptococcus pyogenes serotype M2 (strain MGAS10270): arcB (Q1JFZ1; by sequence model)
- Streptococcus pyogenes serotype M3 (strain ATCC BAA-595 / MGAS315): arcB (P0DC82)
- Streptococcus pyogenes serotype M3 (strain SSI-1): arcB (P0DC83)
- Streptococcus pyogenes serotype M4 (strain MGAS10750): arcB (Q1J5Q6; by sequence model)
- Streptococcus pyogenes serotype M49 (strain NZ131): arcB (B5XMC1; by sequence model)
- Streptococcus pyogenes serotype M5 (strain Manfredo): arcB (A2RDJ1; by sequence model)
- Streptococcus pyogenes serotype M6 (strain ATCC BAA-946 / MGAS10394): arcB (Q5XAY4)
- Streptococcus ratti: arcB (Q6TK73; by sequence model)
- Streptococcus suis (strain 05ZYH33): arcB (A4VU03; by sequence model)
- Streptococcus suis (strain 89/1591): arcB (Q8GG79; by sequence model)
- Streptococcus suis (strain 98HAH33): arcB (A4W094; by sequence model)
- Streptococcus uberis (strain ATCC BAA-854 / 0140J): arcB (B9DUY9; by sequence model)
- Streptomyces avermitilis (strain ATCC 31267 / DSM 46492 / JCM 5070 / NBRC 14893 / NCIMB 12804 / NRRL 8165 / MA-4680): argF (Q82KQ4; by sequence model)
- Streptomyces coelicolor (strain ATCC BAA-471 / A3(2) / M145): argF (Q93JF1; by sequence model)
- Sulfolobus acidocaldarius (strain ATCC 33909 / DSM 639 / JCM 8929 / NBRC 15157 / NCIMB 11770): argF (Q4J8Z2; by sequence model)
- Sulfurimonas denitrificans (strain ATCC 33889 / DSM 1251) (Thiomicrospira denitrificans (strain ATCC 33889 / DSM 1251)): argF (Q30TL4; by sequence model)
- Sulfurisphaera tokodaii (strain DSM 16993 / JCM 10545 / NBRC 100140 / 7) (Sulfolobus tokodaii): argF (Q971Y3; by sequence model)
- Sulfurovum sp. (strain NBC37-1): argF (A6QC22; by sequence model)
- Sus scrofa (Pig): OTC (O19072; physiological direction right-to-left; by similarity)
- Symbiobacterium thermophilum (strain DSM 24528 / JCM 14929 / IAM 14863 / T): argF (Q67JZ8; by sequence model)
- Synechococcus elongatus (strain ATCC 33912 / PCC 7942 / FACHB-805) (Anacystis nidulans R2): argF (Q935Y4; by sequence model)
- Synechococcus sp. (strain ATCC 27144 / PCC 6301 / SAUG 1402/1) (Anacystis nidulans): argF (Q5N1N8; by sequence model)
- Synechocystis sp. (strain ATCC 27184 / PCC 6803 / Kazusa): argF (Q55497)
- Syntrophotalea carbinolica (strain DSM 2380 / NBRC 103641 / GraBd1) (Pelobacter carbinolicus): argF (Q3A1V3; by sequence model)
- Syntrophus aciditrophicus (strain SB): argF (Q2LT98; by sequence model)
- Thermobifida fusca (strain YX): argF (Q47NE4; by sequence model)
- Thermococcus kodakarensis (strain ATCC BAA-918 / JCM 12380 / KOD1) (Pyrococcus kodakaraensis (strain KOD1)): argF (Q5JI16; by sequence model)
- Thermoplasma acidophilum (strain ATCC 25905 / DSM 1728 / JCM 9062 / NBRC 15155 / AMRC-C165): arcB (Q9HIK9; by sequence model)
- Thermoplasma volcanium (strain ATCC 51530 / DSM 4299 / JCM 9571 / NBRC 15438 / GSS1): arcB (Q97C32; by sequence model)
- Thermosynechococcus vestitus (strain NIES-2133 / IAM M-273 / BP-1): argF (Q8DJW4; by sequence model)
- Thermotoga maritima (strain ATCC 43589 / DSM 3109 / JCM 10099 / NBRC 100826 / MSB8): argF (P96108; by sequence model)
- Thermotoga petrophila (strain ATCC BAA-488 / DSM 13995 / JCM 10881 / RKU-1): argF (A5IN78; by sequence model)
- Thermus thermophilus (strain ATCC BAA-163 / DSM 7039 / HB27): argF (P96134; curator inference; PMID:9346304)
- Trametes hirsuta (White-rot fungus) (Coriolus hirsutus): (P78605)
- Treponema denticola (strain ATCC 35405 / DSM 14222 / CIP 103919 / JCM 8153 / KCTC 15104): arcB (Q73P70; by sequence model)
- Trichormus variabilis (strain ATCC 29413 / PCC 7937) (Anabaena variabilis): argF (Q3MB19; by sequence model)
- Vibrio campbellii (strain ATCC BAA-1116): argF (A7MSD8; by sequence model)
- Vibrio cholerae serotype O1 (strain ATCC 39315 / El Tor Inaba N16961): argF (Q9KP68; by sequence model)
- Vibrio cholerae serotype O1 (strain M66-2): arcB (C3LR49; by sequence model)
- Vibrio parahaemolyticus serotype O3:K6 (strain RIMD 2210633): argF (Q87LF9; by sequence model)
- Vibrio sp. (strain 2693): argF (P96172)
- Vibrio vulnificus (strain CMCP6): argF (Q8DCF5; by sequence model)
- Vibrio vulnificus (strain YJ016): argF (Q7MHF2; by sequence model)
- Wolinella succinogenes (strain ATCC 29543 / DSM 1740 / CCUG 13145 / JCM 31913 / LMG 7466 / NCTC 11488 / FDC 602W) (Vibrio succinogenes): argF (Q7M8B5; by sequence model)
- Yersinia pestis: argI (Q8ZBG8; by sequence model)
- Yersinia pestis (strain Pestoides F): argI (A4TQQ1; by sequence model)
- Yersinia pestis bv. Antiqua (strain Nepal516): argI (Q1CM06; by sequence model)
- Yersinia pseudotuberculosis serotype I (strain IP32953): argI (Q66F14; by sequence model)
- Yersinia pseudotuberculosis serotype O:1b (strain IP 31758): argI (A7FMM5; by sequence model)

Literature: PMID:9852088, PMID:4622304, PMID:4622305, PMID:3072022

Enzyme classification: EC 2.1.3.3, ornithine carbamoyltransferase
Gene Ontology function: GO:0004585 ornithine carbamoyltransferase activity
Cross-references: M-CSA M0012; Reactome R-HSA-70560.6; EcoCyc ORNCARBAMTRANSFER-RXN; MetaCyc ORNCARBAMTRANSFER-RXN; KEGG R01398
Rhea entry RHEA:19513.
